Reaction: Phosphate <-> Phosphate (SABIO-RK)

Enterococcus hirae: enzyme. Source: A MUTANT OF STREPTOCOCCUS FAECALIS DEFECTIVE IN PHOSPHATE UPTAKE (PMID 14342345).
  Phosphate => Phosphate; rate law Michaelis-Menten; pH 5, 37 °C; Km(Phosphate) 1e-05 to 3e-05 M
  Phosphate => Phosphate
  Phosphate => Phosphate; rate law Michaelis-Menten; pH 6, 37 °C; Km(Phosphate) 3e-05 M
  Phosphate => Phosphate; tissue protoplast
  Phosphate => Phosphate; tissue protoplast; rate law Michaelis-Menten; pH 6, 37 °C; Km(Phosphate) 3e-05 M
  Phosphate => Phosphate; rate law Michaelis-Menten; pH 7.4, 37 °C; Km(Phosphate) 1e-05 M
Hordeum vulgare: enzyme, Pht1-6 (Q8H6D9). Source: Characterization of two phosphate transporters from barley; evidence for diverse function and kinetic properties among members of the Pht1 family (PMID 14756304).
  Phosphate => Phosphate; tissue shoot; recombinant; pH 6; Km(Phosphate) 0.000385 ± 6.1e-05 M, concentration(Phosphate) 5e-05 to 0.001 M
Hordeum vulgare: enzyme, LOC123447262 (Q8H6E0). Source: Characterization of two phosphate transporters from barley; evidence for diverse function and kinetic properties among members of the Pht1 family (PMID 14756304).
  Phosphate => Phosphate; tissue root; recombinant; pH 6; concentration(Phosphate) 3e-05 to 0.001 M, Km(Phosphate) 9.06e-06 ± 8.2e-07 M
Oryza sativa: enzyme. Source: Characterization of two phosphate transporters from barley; evidence for diverse function and kinetic properties among members of the Pht1 family (PMID 14756304).
  Phosphate => Phosphate; pH 6; Km(Phosphate) 7e-06 M, concentration(Phosphate) 3e-05 to 0.001 M
  Phosphate => Phosphate; pH 6; concentration(Phosphate) 5e-05 to 0.001 M, Km(Phosphate) 0.000398 ± 8e-05 M
Saccharomyces cerevisiae: enzyme. Source: Comparison of the effect of acidic inhibitors upon anaerobic phosphate uptake and dinitrophenol extrusion by metabolizing yeast cells (PMID 4565498).
  Phosphate => Phosphate; pH 6.8; Vmax 6.533e-08 ± 7.667e-09 mol s^-1 g^-1, concentration(Phosphate) 1e-06 to 0.0001 M, Km(Phosphate) 2.79e-05 ± 5.3e-06 M
  Phosphate => Phosphate; inhibited by 2,4-Dinitrophenol; pH 6.8; Km(Phosphate) 2.17e-05 ± 5.9e-06 M, concentration(2,4-Dinitrophenol) 0.003 M, concentration(Phosphate) 1e-06 to 0.0001 M, Vmax 5.817e-08 ± 1.15e-08 mol s^-1 g^-1
  Phosphate => Phosphate; inhibited by 2,4-Dinitrophenol; pH 6.8; concentration(2,4-Dinitrophenol) 0.004 M, concentration(Phosphate) 1e-06 to 0.0001 M, Km(Phosphate) 2.07e-05 ± 4.3e-06 M, Vmax 5.95e-08 ± 8.167e-09 mol s^-1 g^-1
  Phosphate => Phosphate; inhibited by 2,4-Dinitrophenol; pH 6.8; Km(Phosphate) 2.4e-05 ± 4.9e-06 M, concentration(Phosphate) 1e-06 to 0.0001 M, Vmax 6.367e-08 ± 8.333e-09 mol s^-1 g^-1, concentration(2,4-Dinitrophenol) 0.005 M
  Phosphate => Phosphate; inhibited by 2,4-Dinitrophenol
  Phosphate => Phosphate; inhibited by Pentachlorophenol
Saccharomyces cerevisiae:
  Phosphate => Phosphate; rate law Michaelis-Menten; pH 4.5; Vmax 2.6e-07 ± 1.667e-08 mol s^-1 g^-1, concentration(ATP) 3.75e-06 ± 2.5e-07 mol g^-1, Km(Phosphate) 1.37e-05 ± 9e-07 M, concentration(Phosphate) 1e-06 to 0.0001 M
  Phosphate => Phosphate; rate law Michaelis-Menten; pH 4.5; Km(Phosphate) 1.37e-05 M, Vmax 7e-07 mol s^-1 g^-1, concentration(Phosphate) 1e-06 to 0.0001 M
Streptococcus pyogenes: enzyme. Source: Mechanism and Regulation of Phosphate Transport in Streptococcus pyogenes (PMID 3539921).
  Phosphate => Phosphate; 37 °C; concentration(Phosphate) 0.002 M, Km(Phosphate) 0.0011 M
  Phosphate => Phosphate; inhibited by Glucose; 37 °C; concentration(Phosphate) 0.002 M, Km(Phosphate) 0.0011 M
  Phosphate => Phosphate; inhibited by Arginine; 37 °C; concentration(Phosphate) 0.002 M, Km(Phosphate) 0.0025 M